Kpna4 (MGI:MGI:1100848)
GO-CAM causal activity model. Organism: Mus musculus.

Annotated activities:
- Kpna4 acts causally upstream of or within protein import into nucleus [direct assay: PMID 15689618]
- Kpna4 acts causally upstream of or within response to hydrogen peroxide (occurs in testis) [mutant phenotype: PMID 23773962]
- Kpna4 has nuclear import signal receptor activity [direct assay: PMID 15689618]
- Kpna4 has protein binding; input Cry2 [physical interaction: PMID 15689618]
Other statements:
- Kpna4 (located in nucleus (part of spermatid)) [direct assay: PMID 23773962]